FAS mediates apoptosis, inflammation, and treatment of pathogen infection
FAS mediates apoptosis, inflammation, and treatment of pathogen infection. Liying Hu, et al. Front Cell Infect Microbiol. 2025;15(NA). PMC12052831, F1

FAS-mediated apoptotic signaling pathway

Text mining of the figure suggests these Homo sapiens genes: FADD, FAS, BAX, BID, XIAP
